Lrpap1, low density lipoprotein receptor-related protein associated protein 1 (Mus musculus)
============================================================

Lipid-related gene in the LIPID MAPS Proteome Database (LMP000825). Gene ID 16976. UniProt P55302.

Synonyms: AA617339; AI790446; AU042172; C77774; HBP44; RAP
Alternate names: alpha-2-macroglobulin receptor-associated protein; HBP-44; alpha-2-MRAP; heparin-binding protein 44; low density lipoprotein receptor-related protein-associated protein 1; low density lipoprotein receptor related protein, associated protein 1; Alpha-2-macroglobulin receptor-associated protein precursor (Alpha-2-MRAP) (Low density lipoprotein receptor-related protein-associated protein 1) (RAP) (Heparin binding protein-44) (HBP-44)
Map Location: 5 B2 5 18.01 cM
Function: Interacts with LRP1/alpha-2-macroglobulin receptor and glycoprotein 330.
Similarity: Belongs to the alpha-2-MRAP family. {ECO:0000305}.
Subcellular Location: Endoplasmic reticulum {ECO:0000255 PROSITE- ProRule:PRU10138}. Cytoplasm {ECO:0000250}. Cell surface {ECO:0000250}. Note=Intracellular and associated with cell surface receptors. Found in the endoplasmic reticulum (By similarity). {ECO:0000250}.
Subunit: Present on cell surface forming a complex with the alpha- 2-macroglobulin receptor heavy and light chains. Binds LRP1B; binding is followed by internalization and degradation (By similarity). {ECO:0000250}.
Tissue Specificity: Highly expressed in PYS-2 parietal endoderm cells and in the kidney. The RNA level increased about 10-fold during differentiation of F9 embryonal carcinoma cells to parietal endoderm cells. {ECO:0000269 PubMed:2229028}.
GO function: heparin binding (IEA); low-density lipoprotein particle receptor binding (IPI)
GO process: extracellular negative regulation of signal transduction (IEA); negative regulation of beta-amyloid clearance (IEA); negative regulation of protein binding (IEA); negative regulation of very-low-density lipoprotein particle clearance (IEA)
GO component: extracellular region (IEA); plasma membrane (ISO); rough endoplasmic reticulum lumen (IEA); vesicle (IEA)
Domains: Alpha-2-macroglobulin RAP, C-terminal; Alpha-2-macroglobulin receptor-associated protein, domain 1